MAFF: pathway-derived functional interactions
Reactome functional interaction network. Organism: Homo sapiens.

- MAFF acts on [expression control, same complex, shared input] NFE2.
- MAFF acts on [expression control] AJUBA, BRCA1, CBX5, DIDO1, ECD, FOXN2, FST, GZF1, H1-3, HMOX1, HOXB9, ID1, IFRD1, IRF2BP2, IRF2BPL, ITGB1BP1, LIME1, MAFG, MAGEA12, MAGEA2, MAGEA3, MAGEA6, NEDD8, NFATC3, NFIA, NKX2-4, NOP53, PIK3R1, PRKCB, PRMT1, SCRT2, SIRT7, SLC25A20, SP5, SSU72, STAT5A, STAT5B, TIAL1, TPM1, ZNF175, ZNF3, ZNF460, ZNF587, ZNF595, ZNF718, ZNF805.
- MAFF is functionally linked, without direction, to [same complex, shared input] NFE2L2.